An enzyme

Reaction:
  galactarate = (2S,3R)-2,3-dihydroxy-5-oxohexanedioate + H2O

Reactions in KEGG:
  D-Galactarate <=> (2S,3R)-2,3-Dihydroxy-5-oxohexanedioate + H2O (R11077)

Substrates:
  galactarate

Products:
  (2S,3R)-2,3-dihydroxy-5-oxohexanedioate; H2O

This enzyme is galactarate dehydratase (D-threo-forming).
EC 4.2.1.158
Class: Lyases > Carbon-oxygen lyases > Hydro-lyases
Systematic name: galactarate hydro-lyase (3-deoxy-D-threo-hex-2-ulosarate-forming)

Comment:
  The enzyme has been characterized from the bacterium Oceanobacillus iheyensis. cf. EC 4.2.1.42, galactarate dehydratase.

Orthologs:
  galactarate dehydratase (D-threo-forming) (galrD-II, K20022)

History:
  EC 4.2.1.158 created 2015

References:
  Rakus JF et al. Computation-facilitated assignment of the function in the enolase superfamily: a regiochemically distinct galactarate dehydratase from Oceanobacillus iheyensis . Biochemistry 48:11546-58 (2009) PMID:19883118
